Regulated entity: DOK6
Type: protein
Organism: Homo sapiens
Identifier: Q6PKX4
Protein name: Docking protein 6

Curated causal relations that act on it:
1. RET (Proto-oncogene tyrosine-protein kinase receptor Ret) up-regulates DOK6 by binding.
  Evidence (PMID 15286081; Homo sapiens, kidney): These data identify dok-6 as a novel dok-4/5-related adaptor molecule that may function in vivo to transduce signals that regulate ret-mediated processes such as axonal projection.